EC 6.4.1.7: 2-oxoglutarate carboxylase (BRENDA)
Reaction: ATP + 2-oxoglutarate + HCO3- = ADP + phosphate + oxalosuccinate
Class: Ligases > Forming carbon-carbon bonds > Ligases that form carbon-carbon bonds (only sub-subclass identified to date)
Synonyms: carboxylating factor for ICDH, CFI, OGC, oxalosuccinate synthetase
MetaCyc pathways: reductive TCA cycle II

Keech, D.B.; Mattoo, A.K.; Carabott, M.J.J.; Wallace, J.C. The ATP-dependent reductive carboxylation of 2-oxoglutarate using cytosol from rat liver (1976), Biochem. Biophys. Res. Commun., 71, 712-718.
Organisms: Rattus norvegicus
Substrates and products: ATP + 2-oxoglutarate + HCO3- -> ADP + phosphate + oxalosuccinate
Localisation: cytosol
Source tissue: liver

Aoshima, M.; Ishii, M.; Igarashi, Y. A novel biotin protein required for reductive carboxylation of 2-oxoglutarate by isocitrate dehydrogenase in Hydrogenobacter thermophilus TK-6 (2004), Mol. Microbiol., 51, 791-798.
Organisms: Hydrogenobacter thermophilus, Hydrogenobacter thermophilus TK-6 / IAM 12695
Protein: TK-6 [Hydrogenobacter thermophilus, Hydrogenobacter thermophilus TK-6 / IAM 12695]
Natural substrates and products: ATP + 2-oxoglutarate + HCO3- -> ADP + phosphate + oxalosuccinate [Hydrogenobacter thermophilus, Hydrogenobacter thermophilus TK-6 / IAM 12695]
Cofactors: biotin (enzyme contains biotin) [Hydrogenobacter thermophilus]
Metals and ions: Mg2+ (required) [Hydrogenobacter thermophilus]
Inhibitors (-): Avidin [Hydrogenobacter thermophilus]
Subunits: x * 72000 + x * 49000, likely subunit structure alpha8beta8, SDS-PAGE [Hydrogenobacter thermophilus]
Molecular weight: 49000 Da (x * 72000 + x * 49000, likely subunit structure alpha8beta8, SDS-PAGE) [Hydrogenobacter thermophilus]; 72000 Da (x * 72000 + x * 49000, likely subunit structure alpha8beta8, SDS-PAGE) [Hydrogenobacter thermophilus]; 998000 Da (gel filtration) [Hydrogenobacter thermophilus]
Cloning: expression in Escherichia coli [Hydrogenobacter thermophilus]
Names used: carboxylating factor for ICDH (incorrect) [Hydrogenobacter thermophilus]; CFI [Hydrogenobacter thermophilus]; OGC [Hydrogenobacter thermophilus]; oxalosuccinate synthetase [Hydrogenobacter thermophilus]

Aoshima, M.; Igarashi, Y. A novel oxalosuccinate-forming enzyme involved in the reductive carboxylation of 2-oxoglutarate in Hydrogenobacter thermophilus TK-6 (2006), Mol. Microbiol., 62, 748-759.
Organisms: Hydrogenobacter thermophilus, Hydrogenobacter thermophilus TK-6 / IAM 12695
Protein: TK-6 [Hydrogenobacter thermophilus, Hydrogenobacter thermophilus TK-6 / IAM 12695]
Natural substrates and products: ATP + 2-oxoglutarate + HCO3- -> ADP + phosphate + oxalosuccinate (first step of the reductive carboxylation from 2-oxoglutarate to isocitrate. Oxalosuccinate, the product of the reaction is unstable and is quickly converted into isocitrate by the action of EC 1.1.1.41) [Hydrogenobacter thermophilus, Hydrogenobacter thermophilus TK-6 / IAM 12695]
Substrates and products: ATP + 2-oxoglutarate + HCO3- -> ADP + phosphate + oxalosuccinate [Hydrogenobacter thermophilus, Hydrogenobacter thermophilus TK-6 / IAM 12695]
Cofactors: biotin (enzyme contains biotin) [Hydrogenobacter thermophilus]
KM: 0.788 mM for ATP (pH 8.5, 20°C) [Hydrogenobacter thermophilus]; 1.03 mM for 2-oxoglutarate (pH 8.5, 20°C) [Hydrogenobacter thermophilus]
kcat: 30.6 s-1 for 2-oxoglutarate (pH 8.5, 20°C) [Hydrogenobacter thermophilus]; 31.7 s-1 for ATP (pH 8.5, 20°C) [Hydrogenobacter thermophilus]
pH optimum: 8 [Hydrogenobacter thermophilus]
Temperature optimum: 70-80 °C [Hydrogenobacter thermophilus]
pI: 4.9 (isoelectric focusing) [Hydrogenobacter thermophilus]
Thermal stability: 90 °C (inactivation above) [Hydrogenobacter thermophilus]
Storage: 4°C, stable for at least 1 month [Hydrogenobacter thermophilus]
Cloning: a fragment containing alpha and beta subunit genes is engineered for heterologous expression in Escherichia coli [Hydrogenobacter thermophilus]
Purification: recombinant [Hydrogenobacter thermophilus]